EXOC2: innate immunity interactions
Curated in InnateDB. Organism: Homo sapiens.

EXOC2 physically interacts with EXOC2 (physical interaction). anti tag coimmunoprecipitation, kidney cell line, PMID 17018283
EXOC2 physically interacts with RALB (physical interaction). pull down, epithelial cell, mammary epithelium, PMID 17018283; two hybrid, PMID 14525976; two hybrid, PMID 24056301
EXOC4 physically interacts with EXOC2 (physical interaction). coimmunoprecipitation, epithelial cell, bronchial epithelium, PMID 17018283
RALA physically interacts with EXOC2 (physical interaction). pull down, epithelial cell, mammary epithelium, PMID 17018283; pull down, PMID 12624092; x-ray crystallography, PMID 12839989; surface plasmon resonance, PMID 15920473
TBK1 physically interacts with EXOC2 (physical interaction). anti tag coimmunoprecipitation, kidney cell line, PMID 17018283; pull down, PMID 17018283; in-gel kinase assay, kidney cell line, PMID 17018283
TBK1 physically interacts with EXOC2 (physical interaction; TBK1 as enzyme, EXOC2 as enzyme target). anti tag coimmunoprecipitation, kidney cell line, PMID 17018283; pull down, PMID 17018283; in-gel kinase assay, kidney cell line, PMID 17018283